G1/S-specific transcription

Organism: Oryza sativa
Source: Plant Reactome R-OSA-9646031; GO: G1/S transition of mitotic cell cycle (GO:0000082)

E2F-DP transcription factors are activated by phosphorylation of RBR proteins by cyclin D complexes. E2F proteins modulate expression of target genes by binding to cis-acting elements in their promoter. E2F3-DP complex modulate the expression of genes involved in DNA replication at the G1-to-S transition phase (Vandepoele et al., 2005; de Veylder et al., 2007).
PMID: 16126853, 17643126

Parent pathway: G1/S transition

Steps (the source gives no order):

1. Transcription of DEAD box helicase
Reaction: DEAD box helicase gene (LOC9272231) => DEAD box helicase mRNA (Os11T0180600)
Location: nucleoplasm
PMID: 16126853

2. Transcription of DEL3
Reaction: DEL3 gene (LOC4330674) => DEL3 mRNA (Os02T0739700)
Location: nucleoplasm
PMID: 16126853

3. Transcription of DNA gyrase subunit A
Reaction: DNA gyrase subunit A gene (LOC4334546) => DNA gyrase subunit A mRNA (Os03T0812000)
Location: nucleoplasm
PMID: 16126853

4. Transcription of DNA helicase
Reaction: DNA helicase gene (LOC4351098) => DNA helicase mRNA (Os11T0672700)
Location: nucleoplasm
PMID: 16126853

5. Transcription of DNA ligase
Reaction: DNA ligase gene (LOC4348965) => DNA ligase mRNA (Os10T0489200)
Location: nucleoplasm
PMID: 16126853

6. Transcription of DNA polymerase zeta catalytic subunit
Reaction: DNA polymerase zeta catalytic subunit gene (LOC4344230) => DNA polymerase zeta catalytic subunit mRNA (Os07T0669000)
Location: nucleoplasm
PMID: 16126853

7. Transcription of DNA primase
Reaction: POLA4 gene (LOC9267485) => POLA4 mRNA
Location: nucleoplasm
PMID: 16126853

8. Transcription of DNA primase large subunit
Reaction: DNA primase large subunit gene (LOC4342990) => DNA primase large subunit mRNA (Os07T0406800)
Location: nucleoplasm
PMID: 16126853

9. Transcription of E2Fe
Reaction: E2Fe gene (LOC4340638) => E2Fe mRNA
Location: nucleoplasm
PMID: 16126853

10. Transcription of POLA1
Reaction: POLA1 gene (LOC4325052) => POLA1 mRNA
Location: nucleoplasm
PMID: 16126853

11. Transcription of POLA2
Reaction: POLA2 gene (LOC4351872) => POLA2 mRNA
Location: nucleoplasm
PMID: 16126853

12. Transcription of POLD1
Reaction: POLD1 gene (LOC4349968) => POLD1 mRNA
Location: nucleoplasm
PMID: 16126853

13. Transcription of POLD2
Reaction: POLD2 gene (LOC4331489) => POLD2 mRNA
Location: nucleoplasm
PMID: 16126853

14. Transcription of RFC5
Reaction: RFC5 gene (LOC4334389) => RFC5 mRNA
Location: nucleoplasm
PMID: 16126853

15. Transcription of RNR
Reaction: RNR gene (LOC4340258) => RNR mRNA
Location: nucleoplasm
PMID: 16126853

16. Transcription of RNRL2
Reaction: RNRL2 gene (LOC4331059) => RNRL2 mRNA
Location: nucleoplasm
PMID: 16126853

17. Transcription of RNRS2
Reaction: RNRS2 gene (LOC4339981) => RNRS2 mRNA
Location: nucleoplasm
PMID: 16126853

18. Transcription of RPA2A
Reaction: RPA2A gene (LOC4331236) => RPA2A mRNA
Location: nucleoplasm
PMID: 16126853

19. Transcription of RPA2B
Reaction: RPA2B gene (LOC4330068) => RPA2B mRNA
Location: nucleoplasm
PMID: 16126853

20. Transcription of SLD5
Reaction: SLD5 gene (LOC4337776) => SLD5 mRNA
Location: nucleoplasm
PMID: 16126853

21. Transcription of TOP3A
Reaction: TOP3A gene (LOC9269718) => TOP3A mRNA
Location: nucleoplasm
PMID: 16126853

22. Transcription of dUTPase
Reaction: dUTPase gene (LOC4333679) => dUTPase mRNA
Location: nucleoplasm
PMID: 16126853

23. Transcription of helicase
Reaction: Helicase-related gene (LOC4347791) => Helicase-related mRNA
Location: nucleoplasm
PMID: 16126853

24. Transcription of helicase-related gene
Reaction: Helicase-related gene (LOC9272109) => Helicase-related mRNA (Os05T0219800)
Location: nucleoplasm
Activators (+): E2F3:DP
Where:
  E2F3:DP = complex of DP transcription factor (Os01g0678700), E2F3 (Os04g0112200)
PMID: 16126853

Members (49): E2Fe, Helicase, LOC4325052, LOC4330068, LOC4330674, LOC4331059, LOC4331236, LOC4331489, LOC4333679, LOC4334389, LOC4334546, LOC4337776, LOC4339981, LOC4340258, LOC4340638, LOC4342990, LOC4344230, LOC4347791, LOC4348965, LOC4349968, LOC4351098, LOC4351872, LOC9267485, LOC9269718, LOC9272109, LOC9272231, Os01g0678700, Os02T0739700, Os03T0812000, Os04g0112200, Os05T0219800, Os07T0406800, Os07T0669000, Os10T0489200, Os11T0180600, Os11T0672700, POLA1, POLA2, POLA4, POLD1, POLD2, RFC5, RNR, RNRL2, RNRS2, RPA2, SLD5, TOP3A, dUTPase